Gene list: SHOOT_AXIS_EPIDERMIS
Species: Arabidopsis thaliana
Database: PlantGSEA
Description: PO:0000112 shoot axis epidermis
Authors: TAIR workers
Collection: PO

Genes (17):
AT2G22760 AT2G40250 AT3G14880 AT5G24820 AT5G52770 AT5G58680 FAR6 GIS KCS1 LACS1 LHCA1 LHCB4.3 LHCB5 PEL3 RBCS1A RBCS1B SHP1
